One subsystem of iACB23LX: Novel high-quality model of A. baumannii ATCC 17978 (BioModels MODEL2309120001), a genome-scale metabolic model of Acinetobacter baumannii ATCC 17978: 77 reactions and 51 genes.

reaction | equation | compartment | EC | gene rule | PMID
Adenylate kinase | AMP + ATP ⇌ 2 ADP | cytosol | 2.7.4.3 | YP_001084057.1 | -
Cytosine deaminase | Cytosine + H2O + H+ → Ammonium + Uracil | cytosol | 3.5.4.1 | YP_001084598.1 | -
Uracil phosphoribosyltransferase | 5-Phospho-alpha-D-ribose 1-diphosphate + Uracil → Diphosphate + UMP | cytosol | 2.4.2.9 | YP_001083807.1 | -
5'-nucleotidase (UMP) | H2O + UMP → Phosphate + Uridine | cytosol | 3.1.3.5 | YP_001084796.1 or YP_001085453.1 | -
Uridine kinase  ATPUridine | ATP + Uridine → ADP + H+ + UMP | cytosol | 2.7.1.213, 2.7.1.48 | - | -
UMP kinase | ATP + UMP ⇌ ADP + UDP | cytosol | 2.7.4.14, 2.7.4.22, 2.7.4.4 | YP_001084600.1 or YP_001085004.1 | -
Pyrimidine-nucleoside phosphorylase (uracil) | Phosphate + Uridine → Alpha-D-Ribose 1-phosphate + Uracil | cytosol | 2.4.2.2, 2.4.2.3 | YP_001083389.1 | -
Purine-nucleoside phosphorylase (Adenosine) | Adenosine + Phosphate ⇌ Adenine + Alpha-D-Ribose 1-phosphate | cytosol | 2.4.2.1 | YP_001086410.1 | -
Adenine phosphoribosyltransferase | Adenine + 5-Phospho-alpha-D-ribose 1-diphosphate → AMP + Diphosphate | cytosol | 2.4.2.7, 2.4.2.8 | YP_001085979.1 | -
Purine-nucleoside phosphorylase (Guanosine) | Guanosine + Phosphate ⇌ Guanine + Alpha-D-Ribose 1-phosphate | cytosol | 2.4.2.1, 2.4.2.15 | - | -
Guanine deaminase | Guanine + H2O + H+ → Ammonium + Xanthine | cytosol | 3.5.4.3 | YP_001084345.1 or YP_001085977.1 | -
Purine-nucleoside phosphorylase (Xanthosine) | Phosphate + Xanthosine ⇌ Alpha-D-Ribose 1-phosphate + Xanthine | cytosol | 2.4.2.-, 2.4.2.1 | - | -
Purine-nucleoside phosphorylase (Inosine) | Inosine + Phosphate ⇌ Hypoxanthine + Alpha-D-Ribose 1-phosphate | cytosol | 2.4.2.1, 2.4.2.15 | - | -
Hypoxanthine dehydrogenase | H2O + Hypoxanthine + Nicotinamide adenine dinucleotide → H+ + Nicotinamide adenine dinucleotide - reduced + Xanthine | cytosol | 1.17.1.4 | YP_001085385.1 and YP_001085386.1 | -
Xanthine phosphoribosyltransferase | 5-Phospho-alpha-D-ribose 1-diphosphate + Xanthine → Diphosphate + Xanthosine 5'-phosphate | cytosol | 2.4.2.22, 2.4.2.8 | YP_001085979.1 or YP_001086034.1 | -
GMP synthase | ATP + Ammonium + Xanthosine 5'-phosphate → AMP + GMP + 2 H+ + Diphosphate | cytosol | 6.3.5.2 | YP_001086081.1 | -
5'-nucleotidase (GMP) | GMP + H2O → Guanosine + Phosphate | cytosol | 3.1.3.5 | YP_001084796.1 or YP_001085453.1 | -
GMP synthase | ATP + L-Glutamine + H2O + Xanthosine 5'-phosphate → AMP + L-Glutamate + GMP + 2 H+ + Diphosphate | cytosol | 6.3.5.2 | YP_001083217.1 or YP_001085136.1 or YP_001086081.1 | -
5'-nucleotidase (XMP) | H2O + Xanthosine 5'-phosphate → Phosphate + Xanthosine | cytosol | 3.1.3.5 | YP_001084796.1 or YP_001085453.1 | -
Hypoxanthine phosphoribosyltransferase (Hypoxanthine) | Hypoxanthine + 5-Phospho-alpha-D-ribose 1-diphosphate → IMP + Diphosphate | cytosol | 2.4.2.8 | YP_001085979.1 | -
Adenylosuccinate synthase | L-Aspartate + GTP + IMP → N6-(1,2-Dicarboxyethyl)-AMP + GDP + 2 H+ + Phosphate | cytosol | 6.3.4.4 | YP_001084211.1 | -
Adenylsuccinate lyase | N6-(1,2-Dicarboxyethyl)-AMP ⇌ AMP + Fumarate | cytosol | 4.3.2.2 | YP_001085461.1 | -
IMP dehydrogenase | H2O + IMP + Nicotinamide adenine dinucleotide → H+ + Nicotinamide adenine dinucleotide - reduced + Xanthosine 5'-phosphate | cytosol | 1.1.1.205 | YP_001084964.1 or YP_001086312.1 | -
5'-nucleotidase (IMP) | H2O + IMP → Inosine + Phosphate | cytosol | 3.1.3.5, 3.1.3.99 | YP_001084796.1 or YP_001085453.1 | -
Purine-nucleoside phosphorylase (Deoxyinosine) | Deoxyinosine + Phosphate ⇌ 2-Deoxy-D-ribose 1-phosphate + Hypoxanthine | cytosol | 2.4.2.1, 2.4.2.4 | - | -
Pyrimidine-nucleoside phosphorylase (cytosine) | Cytosine + Alpha-D-Ribose 1-phosphate → Cytidine + Phosphate | cytosol | 2.4.2.2 | YP_001083389.1 | -
Cytidylate kinase (CMP) | ATP + CMP ⇌ ADP + CDP | cytosol | 2.7.4.14, 2.7.4.25 | YP_001084600.1 | -
Nucleoside-diphosphate kinase (ATP:CDP) | ATP + CDP ⇌ ADP + CTP | cytosol | 2.7.4.6 | YP_001083553.1 | -
Nucleoside-triphosphatase (CTP) | CTP + H2O → CDP + H+ + Phosphate | cytosol | 3.6.1.15, 3.6.1.5 | YP_001083139.1 or YP_001083586.1 | -
Ribonucleoside-diphosphate reductase (CDP) | CDP + Reduced thioredoxin → DCDP + H2O + Oxidized thioredoxin | cytosol | 1.17.4.1 | YP_001083657.1 or YP_001085955.1 or YP_001085956.1 or (YP_001083788.1 and YP_001083789.1) | -
Cytidylate kinase (dCMP) | ATP + DCMP ⇌ ADP + DCDP | cytosol | 2.7.4.13, 2.7.4.14, 2.7.4.25 | YP_001084600.1 | -
Nucleoside-diphosphate kinase (ATP:dCDP) | ATP + DCDP ⇌ ADP + DCTP | cytosol | 2.7.4.6 | YP_001083553.1 | -
DCTP deaminase | DCTP + H2O + H+ → DUTP + Ammonium | cytosol | 3.5.4.13 | YP_001083826.1 | -
DUTP diphosphatase | DUTP + H2O → DUMP + H+ + Diphosphate | cytosol | 3.6.1.-, 3.6.1.23, 3.6.1.9 | YP_001083634.1 or YP_001083920.1 | -
5'-nucleotidase (dUMP) | DUMP + H2O → Deoxyuridine + Phosphate | cytosol | 3.1.3.5, 3.1.3.89 | YP_001084796.1 | -
Thymidylate synthase | DUMP + 5,10-Methylenetetrahydrofolate → 7,8-Dihydrofolate + DTMP | cytosol | 2.1.1.45 | YP_001083515.1 | -
DTMP kinase | ATP + DTMP ⇌ ADP + DTDP | cytosol | 2.7.4.12, 2.7.4.13, 2.7.4.9 | YP_001085547.1 | -
Nucleoside-diphosphate kinase (ATP:dTDP) | ATP + DTDP ⇌ ADP + DTTP | cytosol | 2.7.4.6 | YP_001083553.1 | -
Nucleoside triphosphate pyrophosphorylase (dttp) | DTTP + H2O → DTMP + H+ + Diphosphate | cytosol | 3.6.1.19, 3.6.1.9 | YP_001085792.1 | -
5'-nucleotidase (dTMP) | DTMP + H2O → Phosphate + Thymidine | cytosol | 3.1.3.35, 3.1.3.5, 3.1.3.89 | YP_001084796.1 or YP_001085453.1 | -
Thymidine kinase (ATP:thymidine) | ATP + Thymidine → ADP + DTMP + H+ | cytosol | 2.7.1.145, 2.7.1.21 | - | -
Thymidine phosphorylase | Phosphate + Thymidine → 2-Deoxy-D-ribose 1-phosphate + Thymine | cytosol | 2.4.2.2, 2.4.2.4 | YP_001083389.1 | -
Uridylate kinase (dUMP) | ATP + DUMP ⇌ ADP + DUDP | cytosol | 2.7.4.13, 2.7.4.4, 2.7.4.9 | YP_001085547.1 | -
Nucleoside-diphosphate kinase (ATP:dUDP) | ATP + DUDP ⇌ ADP + DUTP | cytosol | 2.7.4.6 | YP_001083553.1 | -
Nucleoside diphosphatase  GDP | GDP + H2O → GMP + H+ + Phosphate | cytosol | 3.6.1.42, 3.6.1.5, 3.6.1.6 | YP_001085457.1 | -
Nucleoside-diphosphate kinase (ATP:GDP) | ATP + GDP ⇌ ADP + GTP | cytosol | 2.7.4.6 | YP_001083553.1 | -
Nucleoside-diphosphate kinase (ATP:UDP) | ATP + UDP ⇌ ADP + UTP | cytosol | 2.7.4.6 | YP_001083553.1 | -
CTP synthase  NH3 | ATP + Ammonium + UTP → ADP + CTP + 2 H+ + Phosphate | cytosol | 6.3.4.2 | YP_001084929.2 | -
CTP synthase (glutamine) | ATP + L-Glutamine + H2O + UTP → ADP + CTP + L-Glutamate + 2 H+ + Phosphate | cytosol | 6.3.4.2 | YP_001084929.2 | -
Nucleoside triphosphate pyrophosphorylase (utp) | H2O + UTP → H+ + Diphosphate + UMP | cytosol | 3.6.1.8, 3.6.1.9 | YP_001083634.1 or YP_001085792.1 | -
5'-nucleotidase (CMP) | CMP + H2O → Cytidine + Phosphate | cytosol | 3.1.3.5, 3.1.3.91 | YP_001084796.1 or YP_001085453.1 | -
5'-nucleotidase (AMP) | AMP + H2O → Adenosine + Phosphate | cytosol | 3.1.3.5 | YP_001084796.1 or YP_001085453.1 | -
Adenosine deaminase | Adenosine + H2O + H+ → Inosine + Ammonium | cytosol | 3.5.4.4 | YP_001083760.1 or YP_001084169.2 or YP_001084598.1 | -
Adenosine kinase | Adenosine + ATP → ADP + AMP + H+ | cytosol | 2.7.1.20, 2.7.1.74 | YP_001084951.1 | -
Nucleoside-triphosphatase (ATP) | ATP + H2O → ADP + H+ + Phosphate | cytosol | 3.6.1.15, 3.6.1.3, 3.6.1.5, 3.6.1.8, 3.6.3.1, 3.6.3.10, 3.6.3.11, 3.6.3.12, 3.6.3.14, 3.6.3.15, 3.6.3.16, 3.6.3.17, 3.6.3.18, 3.6.3.19, 3.6.3.2, 3.6.3.20, 3.6.3.21, 3.6.3.22, 3.6.3.23, 3.6.3.24, 3.6.3.25, 3.6.3.26, 3.6.3.27, 3.6.3.28, 3.6.3.29, 3.6.3.3, 3.6.3.30, 3.6.3.31, 3.6.3.32, 3.6.3.33, 3.6.3.34, 3.6.3.35, 3.6.3.36, 3.6.3.37, 3.6.3.38, 3.6.3.39, 3.6.3.4, 3.6.3.40, 3.6.3.41, 3.6.3.42, 3.6.3.43, 3.6.3.44, 3.6.3.46, 3.6.3.47, 3.6.3.48, 3.6.3.49, 3.6.3.5, 3.6.3.50, 3.6.3.51, 3.6.3.52, 3.6.3.53, 3.6.3.54, 3.6.3.6, 3.6.3.7, 3.6.3.8, 3.6.3.9, 3.6.4.1, 3.6.4.10, 3.6.4.11, 3.6.4.12, 3.6.4.13, 3.6.4.2, 3.6.4.3, 3.6.4.4, 3.6.4.5, 3.6.4.6, 3.6.4.7, 3.6.4.8, 3.6.4.9 | YP_001083586.1 or YP_001085530.1 | -
Nucleoside-triphosphatase (GTP) | GTP + H2O → GDP + H+ + Phosphate | cytosol | 3.6.1.15, 3.6.1.5, 3.6.5.1, 3.6.5.2, 3.6.5.3, 3.6.5.4, 3.6.5.5, 3.6.5.6 | YP_001083586.1 or YP_001083902.1 or YP_001083968.1 or YP_001085996.1 or YP_001086402.1 or (YP_001083352.2 and YP_001083609.1 and YP_001083902.1) | -
Nucleoside triphosphate pyrophosphorylase (ditp) | DITP(4-) + H2O → DIMP C10H12N4O7P + H+ + Diphosphate | cytosol | 3.6.1.-, 3.6.1.66 | YP_001083634.1 | -
Nucleoside triphosphate pyrophosphorylase (xtp) | H2O + XTP → H+ + Diphosphate + Xanthosine 5'-phosphate | cytosol | 3.6.1.-, 3.6.1.66 | YP_001083634.1 | -
Nucleoside triphosphate pyrophosphorylase (gtp) | GTP + H2O → GMP + H+ + Diphosphate | cytosol | 3.6.1.-, 3.6.1.8, 3.6.1.9 | YP_001083634.1 or YP_001085311.1 | -
Ribonucleoside-diphosphate reductase (ADP) | ADP + Reduced thioredoxin → DADP + H2O + Oxidized thioredoxin | cytosol | 1.17.4.1 | YP_001083657.1 or YP_001085955.1 or YP_001085956.1 or (YP_001083788.1 and YP_001083789.1) | -
Deoxyadenylate kinase | ATP + DAMP ⇌ ADP + DADP | cytosol | 2.7.4.11, 2.7.4.13, 2.7.4.3 | YP_001084057.1 | -
Nucleoside-diphosphate kinase (ATP:dADP) | ATP + DADP ⇌ ADP + DATP | cytosol | 2.7.4.6 | YP_001083553.1 | -
Ribonucleoside-diphosphate reductase (GDP) | GDP + Reduced thioredoxin → DGDP + H2O + Oxidized thioredoxin | cytosol | 1.17.4.1 | YP_001083657.1 or YP_001085955.1 or YP_001085956.1 or (YP_001083788.1 and YP_001083789.1) | -
Deoxyguanylate kinase (dGMP:ATP) | ATP + DGMP ⇌ ADP + DGDP | cytosol | 2.7.4.12, 2.7.4.13, 2.7.4.8 | YP_001086169.1 | -
Nucleoside-diphosphate kinase (ATP:dGDP) | ATP + DGDP ⇌ ADP + DGTP | cytosol | 2.7.4.6 | YP_001083553.1 | -
Nucleoside triphosphate tripolyhydrolase | DGTP + H2O → Deoxyguanosine + Inorganic triphosphate | cytosol | 3.1.5.1 | YP_001085605.1 | -
Deoxyguanosine kinase | ATP + Deoxyguanosine → ADP + DGMP + H+ | cytosol | 2.7.1.113, 2.7.1.145, 2.7.1.74 | - | -
5'-nucleotidase (dGMP) | DGMP + H2O → Deoxyguanosine + Phosphate | cytosol | 3.1.3.5, 3.1.3.89 | YP_001084796.1 or YP_001085453.1 | -
Ribonucleoside-diphosphate reductase (UDP) | Reduced thioredoxin + UDP → DUDP + H2O + Oxidized thioredoxin | cytosol | 1.17.4.1 | YP_001083657.1 or YP_001085955.1 or YP_001085956.1 or (YP_001083788.1 and YP_001083789.1) | -
Deoxycytidine kinase | ATP + Deoxycytidine → ADP + DCMP + H+ | cytosol | 2.7.1.145, 2.7.1.213, 2.7.1.74 | - | -
5'-nucleotidase (dCMP) | DCMP + H2O → Deoxycytidine + Phosphate | cytosol | 3.1.3.5, 3.1.3.89 | YP_001084796.1 or YP_001085453.1 | -
Deoxyadenosine deaminase | Deoxyadenosine + H2O + H+ → Deoxyinosine + Ammonium | cytosol | 3.5.4.4 | YP_001083760.1 or YP_001084169.2 | -
Deoxyadenosine kinase | ATP + Deoxyadenosine → ADP + DAMP + H+ | cytosol | 2.7.1.145, 2.7.1.74, 2.7.1.76 | YP_001084951.1 | -
5'-nucleotidase (dAMP) | DAMP + H2O → Deoxyadenosine + Phosphate | cytosol | 3.1.3.5, 3.1.3.89 | YP_001084796.1 or YP_001085453.1 | -
Nucleoside diphosphate kinase  ATPIDP | ATP + IDP ⇌ ADP + ITP | cytosol | 2.7.4.6 | YP_001083553.1 | -
Nucleoside-triphosphatase (ITP) | H2O + ITP → H+ + IDP + Phosphate | cytosol | 3.6.1.5 | YP_001083586.1 | -
Nucleoside triphosphate pyrophosphorylase (itp) | H2O + ITP → H+ + IMP + Diphosphate | cytosol | 3.6.1.-, 3.6.1.8, 3.6.1.9 | YP_001083634.1 | -

Genes: YP_001083760.1, YP_001084169.2, YP_001084598.1, YP_001084057.1, YP_001084951.1, YP_001085979.1, YP_001085461.1, YP_001084211.1, YP_001084929.2, YP_001084600.1, YP_001083826.1, YP_001086169.1, YP_001085547.1, YP_001083634.1, YP_001083920.1, YP_001086081.1, YP_001083217.1, YP_001085136.1, YP_001084345.1, YP_001085977.1, YP_001085385.1, YP_001085386.1, YP_001084964.1, YP_001086312.1, YP_001085457.1, YP_001083553.1, YP_001084796.1, YP_001085453.1, YP_001083586.1, YP_001085530.1, YP_001083902.1, YP_001083968.1, YP_001085996.1, YP_001086402.1, YP_001083352.2, YP_001083609.1, YP_001083139.1, YP_001085311.1, YP_001085792.1, YP_001085605.1, YP_001086410.1, YP_001083657.1, YP_001085955.1, YP_001085956.1, YP_001083788.1, YP_001083789.1, YP_001083515.1, YP_001085004.1, YP_001083807.1, YP_001086034.1, YP_001083389.1

Subsystem: Nucleotide metabolism